Pathway: 2-deoxy-D-ribose 1-phosphate degradation
Organism: Methylorubrum extorquens (strain PA1) (Methylobacterium extorquens)

Class: Carbohydrate degradation

Sub-pathway: D-glyceraldehyde 3-phosphate and acetaldehyde from 2-deoxy-alpha-D-ribose 1-phosphate
Step 1 of 2: Phosphopentomutase, gene deoB (Mext_1934), UniProt A9W427, EC 5.4.2.7
  2-deoxy-alpha-D-ribose 1-phosphate = 2-deoxy-D-ribose 5-phosphate [RHEA:27658]
  alpha-D-ribose 1-phosphate = D-ribose 5-phosphate [RHEA:18793]
  Cofactors: Mn(2+)
  Location: Cytoplasm
  Evidence for the pathway: by sequence model
